III3,IV2Fuca,IV3Gala-nLc4-Cer
KEGG glycan G01439
Also called: (Gal)3 (Glc)1 (GlcNAc)1 (LFuc)2 (Cer)1

[Properties]
Mass: 1144.1 (Cer)
Composition: (Gal)3 (Glc)1 (GlcNAc)1 (LFuc)2 (Cer)1

[Pathways]
Glycosphingolipid biosynthesis - lacto and neolacto series (map00601)
Metabolic pathways (map01100)

[Networks]
Blood group carbohydrate antigen biosynthesis (nt06035)

[Classification]
Blood groups and carbohydrate antigens [br08110.html] > Lewis blood group

[Cross-references]
CCSD
GlyTouCan: G32801HX
JCGGDB: JCGG-STR024624
LipidBank: GSG1370
